Thyroxine (T4) in serum, Decreased leads to Altered, Amphibian metamorphosis
Key event relationship 2168, AOP-Wiki
Upstream event: Thyroxine (T4) in serum, Decreased
Downstream event: Altered, Amphibian metamorphosis

Taxa (evidence): African clawed frog

Part of:
- Thyroperoxidase inhibition leading to altered amphibian metamorphosis (AOP 175)
- Sodium Iodide Symporter (NIS) Inhibition leading to altered amphibian metamorphosis (AOP 176)
- Iodotyrosine deiodinase (IYD) inhibition leading to altered amphibian metamorphosis (AOP 188)
- Pendrin inhibition leading to altered amphibian metamorphosis (AOP 192)
- Dual oxidase (DUOX) inhibition leading to altered amphibian metamorphosis (AOP 193)
- Hepatic nuclear receptor activation leading to altered amphibian metamorphosis (AOP 194)
- Competitive binding to thyroid hormone carrier protein transthyretin (TTR) leading to altered amphibian metamorphosis (AOP 366)
- Competitive binding to thyroid hormone carrier protein thyroid binding globulin (TBG) leading to altered amphibian metamorphosis (AOP 367)